4-nonylphenol
Danio rerio, Comparative Toxicogenomics Database, MeSH C041594

4-nonylphenol results in increased expression of mRNA:
- esr1 (PMID 26032098)

Interactions in context:
- 4-nonylphenol inhibits the reaction [SULT1ST2 protein affects the sulfation of Estradiol] (PMID 12943655)
- [SULT1ST2 protein co-treated with Phosphoadenosine Phosphosulfate] affects the sulfation of 4-nonylphenol (PMID 12943655)
